Pathway: coenzyme A biosynthesis
Organism: Actinobacillus pleuropneumoniae serotype 7 (strain AP76)

Class: Cofactor biosynthesis

Sub-pathway: CoA from (R)-pantothenate
Step 1 of 5: Pantothenate kinase, gene coaA (APP7_1573), UniProt B3GYJ4, EC 2.7.1.33
  (R)-pantothenate + ATP = (R)-4'-phosphopantothenate + ADP + H(+) [RHEA:16373]
  Location: Cytoplasm
  Evidence for the pathway: by sequence model
Step 4 of 5: Phosphopantetheine adenylyltransferase, gene coaD (APP7_1191), UniProt B3GY20, EC 2.7.7.3
  (R)-4'-phosphopantetheine + ATP + H(+) = 3'-dephospho-CoA + diphosphate [RHEA:19801]
  Cofactors: Mg(2+)
  Location: Cytoplasm
  Function: Reversibly transfers an adenylyl group from ATP to 4'-phosphopantetheine, yielding dephospho-CoA (dPCoA) and pyrophosphate.
  Evidence for the pathway: by sequence model
